Subunit: PABPC3
Organism: Homo sapiens

Complexes listed under this subunit:
1. PABPC3 x4 [PDB; PDB:4ive]